MNXR148430: [histone H3]-lysine(4) N-trimethyltransferase

Reaction: S-adenosyl-L-homocysteine + H(+) + Protein N6-methyl-L-lysine = S-adenosyl-L-methionine + Protein lysine
Mass and charge balanced.
Compounds:
- S-adenosyl-L-homocysteine (MNXM1102167; chebi:57856), C14H20N6O5S, charge 0, SMILES NC1=NC=NC2=C1N=CN2[C@@H]1O[C@H](CSCC[C@H]([NH3+])C(=O)[O-])[C@@H](O)[C@H]1O
- H(+) (MNXM1; mnx:PROTON), H, charge 1, SMILES [H+]
- Protein N6-methyl-L-lysine (MNXM741639; keggC:C05544), C8H15N3O2*2, charge 0, SMILES [*]NC(=O)[C@H](CCCCNC)NC([*])=O
- S-adenosyl-L-methionine (MNXM1363767; chebi:59789), C15H23N6O5S, charge 1, SMILES C[S+](CC[C@H]([NH3+])C(=O)[O-])C[C@H]1O[C@@H](N2C=NC3=C2N=CN=C3N)[C@H](O)[C@@H]1O
- Protein lysine (MNXM729229; keggC:C02188), C7H13N3O2*2, charge 0, SMILES [*]NC(=O)[C@H](CCCCN)NC([*])=O
EC numbers: 2.1.1.354 ([histone H3]-lysine(4) N-trimethyltransferase); 2.1.1.355 ([histone H3]-lysine(9) N-trimethyltransferase); 2.1.1.59 ([cytochrome c]-lysine N-methyltransferase); 2.1.1.60 (calmodulin-lysine N-methyltransferase)

The same reaction in each source database:
- KEGG R03875: Protein lysine + S-Adenosyl-L-methionine <=> Protein N6-methyl-L-lysine + S-Adenosyl-L-homocysteine
